Organism: Homo sapiens

Ligands in cell-cell communication lists:
MUC1 (Mucin-1): listed by ConnectomeDB2025, LIANA consensus, NicheNet v2, connectomeDB2020; secreted ligand; PMID 27595232
LILRB2 (Leukocyte immunoglobulin-like receptor subfamily B member 2): listed by Cellinker (via LIANA), NicheNet v2
SIGLEC8 (Sialic acid-binding Ig-like lectin 8): listed by Cellinker (via LIANA), NicheNet v2
LGALS3BP (Galectin-3-binding protein): listed by ConnectomeDB2025; PMID 25320078
PDGFRB (Platelet-derived growth factor receptor beta): listed by Cellinker (via LIANA)

Receptor: SIGLEC9
Protein name: Sialic acid-binding Ig-like lectin 9